Pathway figure: Pol D Holoenzyme Assembly and Disassembly In Vivo
Paper: Dynamic Assembly and Disassembly of the Human DNA Polymerase δ Holoenzyme on the Genome In Vivo. William C. Drosopoulos, et al. Cell Rep. ;30(5):1329-1341.e5. PMC7597369, F7
Candidate Homo sapiens genes, from OCR of the figure and alias matching: MYBBP1A, PCNA

Caption: Pathways of Pol δ holoenzyme assembly and disassembly in vivo revealed by SMT. (i) Pol δ and PCNA actively probe genome for target replication sites; (ii) stable genome binding by Pol δ and PCNA can occur sequentially or simultaneously, resulting in holoenzyme assembly; (iii) DNA synthesis by the assembled holoenzyme; and (iv) genome release by Pol δ and PCNA can occur sequentially or simultaneously. Bold arrows indicate the predominant assembly/disassembly pathway utilized, where PCNA loading precedes Pol δ binding followed by Pol δ dissociation preceding PCNA release. Alternate pathways are indicated by lighter images; percentage of alternate pathway usage (reported in ) is indicated.
